Cytochromes-C-Oxidized (cpd26784) in ModelSEED biochemistry

formula C34H32FeN4O4R2S2, charge -1; SMILES *SC(C)C1=C(C)C2=[N+]3C1=Cc1c(C)c(CCC(=O)[O-])c4[n]1[Fe-]31[n]3c(c(C)c(C(C)S*)c3=C2)=CC2=[N+]1C(=C4)C(CCC(=O)[O-])=C2C

Synonyms: Cytochromes-C554-Ox; Oxidized-Cyc1-cytochromes; Oxidized-CycA1-cytochromes; Oxidized-NapC-proteins; Oxidized-cytochromes-C4; Oxidized-cytochromes-c551; a ferri c-type cytochrome; an oxidized Cyc1 cytochrome

MetaCyc Cytochromes-C-Oxidized, Cytochromes-C554-Ox, Oxidized-Cyc1-cytochromes

Formed in:
- O2 + 4 H+ + 4 Cytochromes-C-Reduced <=> 2 H2O + 4 Cytochromes-C-Oxidized (rxn19357, EC 1.9.3.1)
- H2O2 + 2 H+ + 2 Cytochromes-C-Reduced <=> 2 H2O + 2 Cytochromes-C-Oxidized (rxn19360, EC 1.11.1.5)
- Fe+3 + Cytochromes-C-Reduced <=> Fe+2 + Cytochromes-C-Oxidized (rxn19937, EC 1.9.98.1, 1.9.99.1)
- O2 [inside] + 8 H+ [outside] + 4 Cytochromes-C-Reduced [outside] <=> 2 H2O [inside] + 4 H+ [inside] + 4 Cytochromes-C-Oxidized [outside] (rxn30645)
- Cytochromes-C-Oxidized [inside] <=> Cytochromes-C-Oxidized [outside] (rxn32182)
- O2 + 4 H+ + 4 Cytochrome c2+ <=> 2 H2O + 4 Cytochromes-C-Oxidized (rxn32937, EC 1.9.3.1)
- 3 H+ [inside] + Arsenate [inside] + 2 Cytochromes-C-Reduced [outside] <=> H2O [inside] + Arsenite [inside] + 2 Cytochromes-C-Oxidized [outside] (rxn40617, EC 1.20.2.1)
- O2 + 2 H+ + 2 Cytochromes-C-Reduced + Nitroxyl <=> H2O + Nitrite + 2 Cytochromes-C-Oxidized (rxn41744)
- Cytochromes-C-Reduced + Oxidized-Rusticyanins <=> Cytochromes-C-Oxidized + Reduced-Rusticyanins (rxn42086)
- O2 [inside] + 8 H+ [inside] + 4 Cytochromes-C-Reduced [outside] <=> 2 H2O [inside] + 4 H+ [outside] + 4 Cytochromes-C-Oxidized [outside] (rxn44249, EC 1.9.3.1)
- 3 H+ [inside] + Nitrate [inside] + 2 Cytochromes-C-Reduced [outside] <=> H2O [inside] + Nitrite [inside] + 2 Cytochromes-C-Oxidized [outside] (rxn46891)
- 3 H+ + Nitrate + 2 Cytochromes-C-Reduced <=> H2O + Nitrite + 2 Cytochromes-C-Oxidized (rxn47760, EC 1.9.6.1)
- 4 H+ [outside] + Arsenate [outside] + 2 Cytochromes-C-Reduced [inside] <=> H2O [outside] + H+ [inside] + Arsenite [outside] + 2 Cytochromes-C-Oxidized [inside] (rxn57891)
- Cytochromes-C-Reduced + an oxidized cytochrome cm552 <=> Cytochromes-C-Oxidized + a reduced cytochrome cm552 (rxn57920)
- Cytochromes-C-Reduced + Oxidized-Azurins <=> Cytochromes-C-Oxidized + Reduced-Azurins (rxn58165)
Consumed in:
- 2 Cytochromes-C-Oxidized + Ubiquinols <=> 2 H+ + 2 Cytochromes-C-Reduced + Ubiquinones (rxn16999, EC 1.10.2.2)
- 2 H2O + NH3 + 6 Cytochromes-C-Oxidized <=> 7 H+ + Nitrite + 6 Cytochromes-C-Reduced (rxn17263, EC 1.7.2.2)
- H2O + (CH3)3N + 2 Cytochromes-C-Oxidized <=> 3 H+ + (CH3)3NO + 2 Cytochromes-C-Reduced (rxn17265, EC 1.7.2.3)
- D-Lactate + 2 Cytochromes-C-Oxidized <=> Pyruvate + 2 H+ + 2 Cytochromes-C-Reduced (rxn19372, EC 1.1.2.4)
- L-Galactono-1,4-lactone + 2 Cytochromes-C-Oxidized <=> L-Ascorbate + 3 H+ + 2 Cytochromes-C-Reduced (rxn19746, EC 1.3.2.3)
- H2O + Glycine + 2 Cytochromes-C-Oxidized <=> NH3 + Glyoxalate + 2 H+ + 2 Cytochromes-C-Reduced (rxn19856, EC 1.4.2.1)
- L-Lactate + 2 Cytochromes-C-Oxidized <=> Pyruvate + 2 H+ + 2 Cytochromes-C-Reduced (rxn20010, EC 1.1.2.3)
- D-Mannitol + Cytochromes-C-Oxidized <=> 2 H+ + D-Fructose + Cytochromes-C-Reduced (rxn20175, EC 1.1.2.2)
- H2O + Nitrous oxide + 2 Cytochromes-C-Oxidized <=> 2 H+ + 2 NO + 2 Cytochromes-C-Reduced (rxn20282, EC 1.7.2.5)
- H2O + NO + Cytochromes-C-Oxidized <=> H+ + Nitrite + Cytochromes-C-Reduced (rxn20286, EC 1.7.2.1)
- H2O + Nitrite + Cytochromes-C-Oxidized <=> 3 H+ + Nitrate + Cytochromes-C-Reduced (rxn20694, EC 1.7.2.-)
- Cytochromes-C-Oxidized + POLYVINYL-ALCOHOL <=> 4 H+ + Cytochromes-C-Reduced + Oxidized-Polyvinyl-Alcohol (rxn21628, EC 1.1.2.6)
- H2S2O3 + 2 Cytochromes-C-Oxidized + SoxZY-Proteins <=> 2 Cytochromes-C-Reduced + SoxZY-Thiocysteine-Sulfate (rxn22260)
- 3 H2O + 6 Cytochromes-C-Oxidized + SoxZY-S-Thiocysteine <=> 6 Cytochromes-C-Reduced + SoxZY-Thiocysteine-Sulfate (rxn22264)
- H2O + N2 + 2 Cytochromes-C-Oxidized <=> 2 H+ + Nitrous oxide + 2 Cytochromes-C-Reduced (rxn22446, EC 1.7.2.4)
- Ethanol + Cytochromes-C-Oxidized <=> 2 H+ + Acetaldehyde + Cytochromes-C-Reduced (rxn22945)
- H2O + Arsenite + 2 Cytochromes-C-Oxidized <=> 3 H+ + Arsenate + 2 Cytochromes-C-Reduced (rxn23021, EC 1.20.2.1)
- L-Ascorbate + 2 Cytochromes-C-Oxidized <=> H+ + Dehydroascorbate + 2 Cytochromes-C-Reduced (rxn23225)
- H2O + Lupanine + 2 Cytochromes-C-Oxidized <=> 2 H+ + 17-Hydroxylupanine + 2 Cytochromes-C-Reduced (rxn23228, EC 1.17.2.2)
- L-Galactono-1,4-lactone + 4 Cytochromes-C-Oxidized <=> 4 H+ + Dehydroascorbate + 4 Cytochromes-C-Reduced (rxn23448, EC 1.3.2.3)
- H2S + 2 Cytochromes-C-Oxidized <=> H+ + S + 2 Cytochromes-C-Reduced (rxn24656, EC 1.8.2.3)
- H2O + Sulfite + 2 Cytochromes-C-Oxidized <=> Sulfate + 3 H+ + 2 Cytochromes-C-Reduced (rxn27263, EC 1.8.2.1)
- 2 H2S2O3 + 2 Cytochromes-C-Oxidized <=> 2 H+ + Tetrathionate + 2 Cytochromes-C-Reduced (rxn27320, EC 1.8.2.2)
- 2 H+ [outside] + Ubiquinol-6 [outside] + 2 Cytochromes-C-Oxidized [outside] <=> 4 H+ [inside] + Q [outside] + 2 Cytochromes-C-Reduced [outside] (rxn30644)
- L-Galactono-1,4-lactone + 2 Cytochromes-C-Oxidized <=> L-Ascorbate + 2 H+ + 2 Cytochrome c2+ (rxn32129, EC 1.3.2.3)
- D-Lactate + 2 Cytochromes-C-Oxidized <=> Pyruvate + 2 H+ + 2 Cytochrome c2+ (rxn32368, EC 1.1.2.4)
- H2O + Sulfite + 2 Cytochromes-C-Oxidized <=> Sulfate + 2 H+ + 2 Cytochrome c2+ (rxn33261)
- L-Ascorbate + 2 Cytochromes-C-Oxidized <=> 2 H+ + 2 Cytochrome c2+ + Dehydroascorbate (rxn33348, EC 1.3.2.3)
- ubiquinol(9) + 2 Cytochromes-C-Oxidized <=> 2 H+ + Ubiquinone-9 + 2 Cytochromes-C-Reduced (rxn37579, EC 1.10.2.2)
- 2 Cytochromes-C-Oxidized + ubiquinol(8) <=> 2 H+ + Ubiquinone-8 + 2 Cytochromes-C-Reduced (rxn37580, EC 1.10.2.2)
- Ubiquinol-8 + 2 Cytochromes-C-Oxidized <=> 2 H+ + Ubiquinone-8 + 2 Cytochromes-C-Reduced (rxn37650, EC 1.10.2.2)
- H2O + Hydrazine + 3 Cytochromes-C-Oxidized <=> NH3 + 2 H+ + NO + 3 Cytochromes-C-Reduced (rxn40602, EC 1.7.2.7)
- n-Butanol + 2 Cytochromes-C-Oxidized <=> 2 H+ + Butanal + 2 Cytochromes-C-Reduced (rxn40766, EC 1.1.2.9)
- 2 Cytochromes-C-Oxidized + Menaquinols <=> 2 H+ + 2 Cytochromes-C-Reduced + Menaquinones (rxn40888, EC 7.1.1.h)
- e- + Cytochromes-C-Oxidized <=> Cytochromes-C-Reduced (rxn41086)
- L-Ascorbate + 2 Cytochromes-C-Oxidized <=> H+ + 2 Cytochromes-C-Reduced (rxn41636)
- 3 H2O + 6 Cytochromes-C-Oxidized + SoxY-S-S-Thiocysteine <=> 7 H+ + 6 Cytochromes-C-Reduced + SoxY-Thiocysteine-Sulfate (rxn41674, EC 1.8.2.6)
- L-Gulonolactone + 4 Cytochromes-C-Oxidized <=> 4 H+ + Dehydroascorbate + 4 Cytochromes-C-Reduced (rxn42385, EC 1.3.2.-)
- Hydroxylamine + 3 Cytochromes-C-Oxidized <=> 3 H+ + NO + 3 Cytochromes-C-Reduced (rxn43014, EC 1.7.2.6)
- 2 Cytochromes-C-Oxidized + POLYVINYL-ALCOHOL <=> 4 H+ + 2 Cytochromes-C-Reduced + Oxidized-Polyvinyl-Alcohol (rxn43655, EC 1.1.2.6)
- Hydroxylamine + 2 Cytochromes-C-Oxidized <=> 2 H+ + 2 Cytochromes-C-Reduced + Nitroxyl (rxn43787)
- L-Gulonolactone + 2 Cytochromes-C-Oxidized <=> L-Ascorbate + 3 H+ + 2 Cytochromes-C-Reduced (rxn44140)
- H2S2O3 + C15812 + 2 Cytochromes-C-Oxidized <=> 2 H+ + 2 Cytochromes-C-Reduced + SoxY-Thiocysteine-S-Sulfate (rxn44982, EC 2.8.5.2)
- H2S2O3 + 2 Cytochromes-C-Oxidized + L-Cysteine-Desulfurases <=> 2 H+ + 2 Cytochromes-C-Reduced + SoxY-Thiocysteine-Sulfate (rxn45544)
- D-Mannitol + 2 Cytochromes-C-Oxidized <=> 2 H+ + D-Fructose + 2 Cytochromes-C-Reduced (rxn45877, EC 1.1.2.2)
- Ethanol + 2 Cytochromes-C-Oxidized <=> 2 H+ + Acetaldehyde + 2 Cytochromes-C-Reduced (rxn47144)
- Hydrazine + 4 Cytochromes-C-Oxidized <=> 4 H+ + N2 + 4 Cytochromes-C-Reduced (rxn47318, EC 1.7.2.8)
- H2O [inside] + Hydroxylamine [inside] + 4 Cytochromes-C-Oxidized [outside] <=> 4 H+ [inside] + Nitrite [inside] + 4 Cytochromes-C-Reduced [outside] (rxn47502)
- 2 Cytochromes-C-Oxidized [outside] + ETR-Quinols [inside] <=> 2 H+ [inside] + 2 Cytochromes-C-Reduced [outside] + ETR-Quinones [inside] (rxn47873)
- 2 Cytochromes-C-Oxidized [outside] + Ubiquinols [inside] <=> 2 H+ [inside] + 2 Cytochromes-C-Reduced [outside] + Ubiquinones [inside] (rxn48410)
- Galactose + 2 Cytochromes-C-Oxidized <=> 2 H+ + 2 Cytochromes-C-Reduced + 3-dehydro-D-galactopyranose (rxn57314)
- 2 Cytochromes-C-Oxidized [outside] + Menaquinols [inside] <=> 2 H+ [outside] + 2 Cytochromes-C-Reduced [outside] + Menaquinones [inside] (rxn57574)
- 2 Cytochromes-C-Oxidized [outside] + Ubiquinols [inside] <=> 2 H+ [outside] + 2 Cytochromes-C-Reduced [outside] + Ubiquinones [inside] (rxn57588)
- (R)-2-hydroxybutyrate + 2 Cytochromes-C-Oxidized <=> 2 H+ + 2-Oxobutyrate + 2 Cytochromes-C-Reduced (rxn57635)
- Glycolate + 2 Cytochromes-C-Oxidized <=> Glyoxalate + 2 H+ + 2 Cytochromes-C-Reduced (rxn57916)
- 2 Cytochromes-C-Oxidized + 2-deoxy-beta-D-ribopyranose <=> 2 H+ + 2 Cytochromes-C-Reduced + 2-deoxy-ribono-1,5-lactone (rxn58325)
- 2-phenylethanol + 2 Cytochromes-C-Oxidized <=> 2 H+ + alpha-Tolualdehyde + 2 Cytochromes-C-Reduced (rxn58844)
- D-Glucoside + 2 Cytochromes-C-Oxidized <=> 2 H+ + 2 Cytochromes-C-Reduced (rxn59065)
- TRHL + 2 Cytochromes-C-Oxidized <=> 2 H+ + 2 Cytochromes-C-Reduced + 3'-keto-alpha,alpha-trehalose (rxn59086)
- e- [outside] + Cytochromes-C-Oxidized [inside] <=> Cytochromes-C-Reduced [inside] (rxn59146)
- e- [inside] + Cytochromes-C-Oxidized [outside] <=> Cytochromes-C-Reduced [outside] (rxn59150)
- 2 Cytochromes-C-Oxidized + Galactosides <=> 2 H+ + 2 Cytochromes-C-Reduced (rxn60100)
- Maltose + 2 Cytochromes-C-Oxidized <=> 2 H+ + 2 Cytochromes-C-Reduced + 3'-dehydromaltose (rxn60110)
- H2O + Thiocyanate + 2 Cytochromes-C-Oxidized <=> 2 H+ + S + Cyanate + 2 Cytochromes-C-Reduced (rxn60241)
- D-Glucose + 2 Cytochromes-C-Oxidized <=> 2 H+ + 2 Cytochromes-C-Reduced (rxn60259)
- Sucrose + 2 Cytochromes-C-Oxidized <=> 2 H+ + 3-Ketosucrose + 2 Cytochromes-C-Reduced (rxn60384)
- LACT + 2 Cytochromes-C-Oxidized <=> 2 H+ + 3-Ketolactose + 2 Cytochromes-C-Reduced (rxn60723)